One subsystem of OptFlux repository model iCyh755, a genome-scale metabolic model of an organism that the file does not name: 4 reactions and 2 genes.
The model file names no subsystems; reactions are grouped by the subsystem or pathway that their identifiers have in BiGG, VMH, KEGG or MetaCyc, so a group may be only a fragment of its pathway.

- H+ + L-Dopa -> CO2 + Dopamine in the cytosol. 3-Hydroxy-L-tyrosine carboxy-lyase (EC 4.1.1.28), encoded by Cyan8802_0909.
- H+ + L-Tyrosine -> CO2 + Tyramine in the cytosol. L-Tyrosine carboxy-lyase (EC 4.1.1.28), encoded by Cyan8802_0909.
- Maleylpyruvate <-> 3-Fumarylpyruvate in the cytosol. 3-Maleylpyruvate cis-trans-isomerase (EC 5.2.1.2), encoded by Cyan8802_3634.
- 4-Maleylacetoacetate <-> Fumarylacetoacetate in the cytosol. 4-Maleylacetoacetate cis-trans-isomerase (EC 5.2.1.2), encoded by Cyan8802_3634.

Subsystem: Tyrosine metabolism